Curated chemical-gene interactions, Comparative Toxicogenomics Database
Organism: Canis lupus familiaris

Effects on cell and tissue processes:
- the compound inhibits the reaction [[Corn Oil co-treated with (5'-(4-amino-7,7-dimethyl-2-trifluoromethyl-7H-pyrimido(4,5-b)(1,4)oxazin-6-yl)-2',3'-dihydrospiro(cyclohexane-1,1'-inden)-4-yl)acetic acid] results in increased L-aspartate:2-oxoglutarate aminotransferase activity], in Plasma (PMID 29479035)

Compound: Orlistat (MeSH D000077403)
